ath-miR838
Arabidopsis thaliana, miRTarBase

Repressed targets (1):
- AT2G45720, ARM repeat superfamily protein: Degradome (Functional MTI (Weak)), PMID 18542052
